References for The Chiral E-Tiling DNA NanoTube (CET-DNA-NT) Family (TC 1.D.236)

Feng, F. and S.J. Xiao. (2023). Structural Description of Chiral E-Tiling DNA Nanotubes with the Chiral Indices (n,m) and Handedness Defined by Microscopic Imaging. Chembiochem e202300460. [Epub: Ahead of Print]